Pathway: protoporphyrin-IX biosynthesis
Organism: Clostridium novyi (strain NT)

Class: Porphyrin-containing compound metabolism

Sub-pathway: 5-aminolevulinate from L-glutamyl-tRNA(Glu)
Step 1 of 2: Glutamyl-tRNA reductase, gene hemA (NT01CX_0264), UniProt A0Q2B3, EC 1.2.1.70
  (S)-4-amino-5-oxopentanoate + tRNA(Glu) + NADP(+) = L-glutamyl-tRNA(Glu) + NADPH + H(+) [RHEA:12344]
  Function: Catalyzes the NADPH-dependent reduction of glutamyl-tRNA(Glu) to glutamate 1-semialdehyde (GSA).
  Evidence for the pathway: by sequence model
Step 2 of 2: Glutamate-1-semialdehyde 2,1-aminomutase, gene hemL (NT01CX_0259), UniProt A0Q2A8, EC 5.4.3.8
  (S)-4-amino-5-oxopentanoate = 5-aminolevulinate [RHEA:14265]
  Cofactors: pyridoxal 5'-phosphate
  Location: Cytoplasm
  Evidence for the pathway: by sequence model

Sub-pathway: coproporphyrinogen-III from 5-aminolevulinate
Step 2 of 4: Porphobilinogen deaminase, gene hemC (NT01CX_0262), UniProt A0Q2B1, EC 2.5.1.61
  4 porphobilinogen + H2O = hydroxymethylbilane + 4 NH4(+) [RHEA:13185]
  Cofactors: dipyrromethane
  Evidence for the pathway: by sequence model
